GLN transport in Acinetobacter baumannii AYE
Subsystem of iCN718, a genome-scale metabolic model of Acinetobacter baumannii AYE. It holds 3 reactions.

1. L-glutamine transport via diffusion (GLNt)
   L-Glutamine [extracellular space] → L-Glutamine [cytosol]

2. L-glutamine transport via ABC system (GLNabc), EC 3.6.3.21
   ATP C10H12N5O13P3 [cytosol] + L-Glutamine [extracellular space] + H2O [cytosol] → ADP C10H12N5O10P2 [cytosol] + L-Glutamine [cytosol] + H+ [cytosol] + Phosphate [cytosol]

3. L glutamine reversible transport via proton symport (GLNt2r)
   L-Glutamine [extracellular space] + H+ [extracellular space] → L-Glutamine [cytosol] + H+ [cytosol]